# BCR
Type: protein
Organism: Homo sapiens
Identifier: P11274
Protein name: Breakpoint cluster region protein

Targets:
BCR down-regulates the activity of RAC1 as a GTPase-activating protein. PMID 32203420
BCR down-regulates the activity of PPARG by phosphorylation at Ser112. PMID 19023129
BCR acts, with unknown effect, on YWHAQ by phosphorylation at Ser232. PMID 16045749
BCR acts, with unknown effect, on YWHAZ by phosphorylation at Thr232. PMID 16045749